Alanine and aspartate metabolism
Organism: Homo sapiens. WikiPathways WP106.
Classified as: alanine, aspartate and glutamate metabolic pathway; amino acid metabolic pathway

Converted from rat to human using ortholog information, originally from KEGG. Originally edited by Sebastien Burel. 

This pathway describes the metabolism of amino acids alanine and aspartate. Alanine is broken down by oxidative deamination, the inverse reaction of the reductive amination biosynthesis, catalyzed by the same enzymes. 

Proteins on this pathway have targeted assays available via the CPTAC Assay Portal.

How the pathway is wired:
- [Glycolysis & gluconeogenesis] leads to Pyruvate (dashed line)
- Pyruvate <-> L-Alanine (catalysed by 2.6.1.12)
- L-Alanine leads to [Cyanoamino acid metabolism] + [D-Ala metabolism] + [Selenoamino acid metabolism] (dashed line)
- L-Alanine leads to L-Alanyl-tRNA (catalysed by 6.1.1.7)
- L-Alanine <-> Pyruvate (catalysed by AGXT)
- L-Alanine <-> Pyruvate (catalysed by GPT)
- L-Alanine -- L-aspartate + b-Alanine (catalysed by 4.1.1.12)
- L-Alanyl-tRNA leads to Protein
- L-aspartate leads to [Nicotinate and nicotinamide metabolism] (dashed line)
- L-aspartate leads to [Glycine, serine and threonine metabolism] (dashed line)
- L-aspartate leads to [Lysine biosynthesis] (dashed line)
- L-aspartate leads to [beta-Alanine metabolism] (dashed line)
- L-aspartate leads to [Urea cycle and metabolism of amino groups] (dashed line)
- L-aspartate leads to [Arginine and Proline metabolism] (dashed line)
- L-aspartate -- N-Carbamoyl-L-aspartate (catalysed by 2.1.3.2)
- L-aspartate leads to Adenylosuccinate (catalysed by 6.3.4.4)
- L-aspartate leads to L-Argininosuccinate (catalysed by ASS (ASS1))
- L-aspartate leads to D-aspartate (catalysed by 5.1.1.13)
- L-aspartate leads to Oxaloacetate (catalysed by (GOT2, GOT1))
- L-aspartate -- Oxaloacetate (catalysed by (1.4.3.2, 1.4.3.16))
- L-aspartate <-> L-Asparagine (catalysed by (3.5.1.38, 3.5.1.1))
- L-aspartate leads to L-Asparagine (catalysed by 6.3.1.1)
- L-aspartate <-> L-Asparagine (catalysed by 6.3.5.4)
- L-aspartate leads to L-Asparagine acid:tRNA (Asn) complex (catalysed by DARS (DARS1))
- N-Carbamoyl-L-aspartate -- L-aspartate (catalysed by 3.5.1.7)
- Adenylosuccinate <-> Fumarate (also taking part, side not shown in the drawing: L-aspartate, L-Argininosuccinate; catalysed by 4.3.2.2)
- Fumarate leads to [Nicotinate and nicotinamide metabolism] (dashed line)
- D-aspartate leads to Oxaloacetate (catalysed by (1.4.3.15, 1.4.3.1))
- Oxaloacetate <-> Pyruvate (catalysed by PC)
- Oxaloacetate leads to Citric acid
- Citric acid leads to 2-Oxoglutarate
- 2-Oxoglutarate leads to Succinate
- Succinate <-> Fumarate
- L-Asparagine <-> 2-Oxosuccinamate (catalysed by 2.6.1.14)
- L-Asparagine leads to L-Asparagine acid:tRNA (Asn) complex (catalysed by 6.1.1.22)
- 2-Oxosuccinamate leads to Oxaloacetate (catalysed by 3.5.1.3)
- L-Asparagine acid:tRNA (Asn) complex leads to L-Asparagine acid:tRNA (Asn) complex (catalysed by 6.3.5.6)
- D-Alanine <-> L-Alanine (catalysed by 5.1.1.1)
- [Reductive carboxylate cycle (CO2 fixation)] leads to L-Alanine (dashed line)
- [Pyrimidine metabolism] leads to b-Alanine (dashed line)
- b-Alanine leads to [Pantothenate and CoA biosynthesis] (dashed line)
- b-Alanine <-> Carnosine (catalysed by 6.3.2.11)
- b-Alanine <-> Carnosine (catalysed by 3.4.13.3)
- [Fatty acid metabolism] leads to Acetyl-CoA (dashed line)
- Acetyl-CoA <-> O-Acetylcarnitine (catalysed by 2.3.1.7)
- Acetyl-CoA leads to Citric acid
- Malonate semialdehyde leads to b-Alanine (catalysed by (ABAT, 2.6.1.18))
- Malonate semialdehyde leads to Acetyl-CoA (catalysed by 1.2.1.18)
- L-Aspartic acid:tRNA(Asp) complex -- L-aspartate (catalysed by DARS (DARS1))
- [Histidine metabolism] leads to L-aspartate (dashed line)
- Malate <-> Oxaloacetate
- Malate <-> Fumarate
- N-Acetyl-L-aspartate leads to L-aspartate (catalysed by ASPA)
- [Reductive carboxylate cycle (CO2 fixation)] leads to Oxaloacetate (dashed line)

Members (12): GOT2, ASL, ABAT, DARS1, ASPA, AGXT, GPT, GAD2, GAD1, ASS1, PC, GOT1

Compounds: Pyruvate (CHEBI:32816), L-Alanine (CHEBI:16977), N-Carbamoyl-L-aspartate (CHEBI:15859), D-Alanine (CAS 338-69-2), b-Alanine (ChEBI 16958), L-Asparagine acid (CAS 70-47-3), Acetyl-CoA (CAS 72-89-9), L-Aspartic acid (KEGG Compound C00049), N-Acetyl-L-aspartate (Wikidata Q28000013), Malate (CAS 6915-15-7), Succinate (KEGG Compound C00042), Malonate semialdehyde (CHEBI:33190), Citric acid (HMDB0000094), Adenylosuccinate (CHEBI:15919), Oxaloacetate (KEGG Compound C00036), L-Asparagine (CAS 70-47-3), 2-Oxoglutarate (KEGG Compound C00026), O-Acetylcarnitine (CAS 3040-38-8), Carnosine (CAS 305-84-0), D-aspartate (KEGG Compound C00402), Fumarate (KEGG Compound C00122), L-aspartate (KEGG Compound C00049), 2-Oxosuccinamate (CHEBI:57735), L-Argininosuccinate (CHEBI:15682)

Linked pathways: Fatty acid metabolism; Lysine biosynthesis; Glycine, serine and threonine metabolism; Pyrimidine metabolism; D-Ala metabolism; Cyanoamino acid metabolism; beta-Alanine metabolism; Urea cycle and metabolism of amino groups; Histidine metabolism; Arginine and Proline metabolism; Pantothenate and CoA biosynthesis; Selenoamino acid metabolism; Nicotinate and nicotinamide metabolism; Glycolysis & gluconeogenesis; Reductive carboxylate cycle (CO2 fixation)
Diagram labels: Citrate cycle (TCA cycle)
References:
- Curien G et al. (2009) Understanding the regulation of aspartate metabolism using a model based on measured kinetic parameters. Mol Syst Biol. PMID 19455135
- Wu G (1998) Intestinal mucosal amino acid catabolism. J Nutr. PMID 9687539